SFTPA1: innate immunity interactions
Curated in InnateDB. Organism: Homo sapiens.

SFTPA1 physically associates with DEFA1 (physical association). pull down, mature neutrophil, peripheral blood, PMID 21204009
SFTPA1 physically associates with DSP (physical association). pull down, mature neutrophil, peripheral blood, PMID 21204009
SFTPA1 physically associates with MPO (physical association). pull down, mature neutrophil, peripheral blood, PMID 21204009